Metabolic pathway reconstruction for Spirochaetes in hydrocarbon- and organohalide-contaminated environments
Fermentative Spirochaetes mediate necromass recycling in anoxic hydrocarbon-contaminated habitats. Xiyang Dong, et al. ISME J. 2018 Aug;12(8):2039-2050. PMC6052044, F1

Metabolic pathway reconstruction for Spirochaetes in hydrocarbon- and organohalide-contaminated environments. Genes for the illustrated pathways were detected in the genomes of R. cohabitans, uncultured Spirochete bacterium bdmA 4, and uncultured Spirochete bacterium SA-8. The predicted functions of the putative proteins indicated by the numbers in the figure can be found in Table

Possible Homo sapiens genes, matched automatically to the figure's text: F2, F5, F3
